Ccp110 (MGI:MGI:2141942)
Organism: Mus musculus
Type: Gene Ontology causal activity model

Other statements:
- Ccp110 (located in centriole) [PMID 29487109]
- Ccp110 (located in centrosome) [PMID 22684256]
- Ccp110 (located in microtubule organizing center (part of embryo)) [PMID 22851319]
- Ccp110 (part of protein-containing complex) [PMID 24421332]